Organism: Homo sapiens

Regulation collected from pathway and interaction resources:
Binding partners, no direction known: PYCARD [DeathDomain, InnateDB; PMID 15096476, 20393137]

Intercellular roles and location: intracellular, plasma membrane, receptor

Target: NLRP10
Identifier: Q86W26
Protein name: NACHT, LRR and PYD domains-containing protein 10